Regulator: RPIA
Type: protein
Organism: Homo sapiens
Identifier: P49247
Protein name: Ribose-5-phosphate isomerase

Targets:
RPIA up-regulates the quantity of D-ribofuranose 5-phosphate(2-) (small molecule) by chemical modification. PMID 34775382
RPIA down-regulates the quantity of D-ribulose 5-phosphate (small molecule) by chemical modification. PMID 34775382